Knowledge-guided fuzzy logic modeling to infer cellular signaling networks from proteomic data
Knowledge-guided fuzzy logic modeling to infer cellular signaling networks from proteomic data. Hui Liu, et al. Sci Rep. 2016;6:35652. PMC5075921, F4

(a) The prior knowledge pathway was derived by removing unidentifiable proteins in the original network published for the DREAM 4 challenge. The width of each edge is proportional to its prior confidence score. (b) The signaling pathway learned by our method in which the green edges were inferred and added into the prior network. (c) The signaling pathway learned in ref. in which the green edges were inferred although not in the prior network. (d) The curves of the best LSE and model complexity (measured by the number of edges) with regard to γ, as well as the LSE and MSE values for the measured proteins.

Text mining of the figure suggests these Homo sapiens genes: IL1A, IGF1, TGFA, MAP3K7, MAP3K1, MSE
